Relations of Homo sapiens DAO in KEGG, through Pathway Commons
Pathway Commons derived these pairs by rule from the database's reactions. Any PMIDs belong to those reactions, and may not test the pair.

DAO catalyses a step that follows the step catalysed by CAT; DDO; GLDC; GMPR; GMPR2; KYAT3; NIT2; SUOX.
DAO catalyses a step that precedes the step catalysed by GARS1; GLDC; GPX6 [PMID 16616139].